# Arimoclomol citrate (USAN)
KEGG drug D11493
Also called: Miplyffa (TN)

Properties:
* Formula: C14H20ClN3O3. C6H8O7
* Exact mass: 505.1463
* Mol weight: 505.90

Efficacy:
* Protein synthesis stimulant

Diseases:
* Niemann-Pick disease type C

Classification:
* Anatomical Therapeutic Chemical (ATC) classification > N NERVOUS SYSTEM > N07 OTHER NERVOUS SYSTEM DRUGS > N07X OTHER NERVOUS SYSTEM DRUGS > N07XX Other nervous system drugs > N07XX17 Arimoclomol
* USP drug classification > Genetic, Enzyme, or Protein Disorder: Replacement, Modifiers, Treatment > Arimoclomol
* New drug approvals in the USA [br08319.html] > New molecular entities and new therapeutic biological products
* New drug approvals in the USA, Europe and Japan [br08328.html] > Approval dates by FDA, EMA and PMDA

Comment:
* Treatment of Niemann Pick disease, type C
* ATC code: N07XX17
* Chemical structure group: DG03022

Cross-references:
* CAS: 368860-21-3
* PubChem: 384585469
